tributyrin
Rattus norvegicus, Comparative Toxicogenomics Database, MeSH C005830

Interactions in context:
- tributyrin inhibits the reaction [Lipopolysaccharides results in increased expression of TLR2 mRNA] (PMID 21051124)
- tributyrin inhibits the reaction [Lipopolysaccharides results in increased expression of TNF protein] (PMID 21051124)
